Operon: mobA to moaD operon
Species: Bacillus subtilis 168
Database: SubtiWiki

Genes in order:
1. mobA (BSU_14260): molybdenum cofactor synthesis protein
2. moeB (BSU_14270): unknown
3. moeA (BSU_14280): molybdopterin molybdenumtransferase
4. mobB (BSU_14290): molybdenum cofactor synthesis protein
5. moaE (BSU_14300): molybdopterin synthase (large subunit)
6. moaD (BSU_14310): molybdopterin synthase (small subunit)
